A compound

[Properties]
* Formula: C22H24O6
* Exact mass: 384.1573
* Mol weight: 384.42

[Classification]
* Phytochemical compounds > Phenylpropanoids > Lignans > Lignans

The compound described above: Schizandrin C
KEGG compound C10893
Also called: Wuweizisu C

[Cross-references]
* CAS: 61301-33-5
* PubChem: 13076
* ChEBI: 10044
* KNApSAcK: C00002634
* J-GLOBAL: J815.755C
